Organism: Mycolicibacterium fortuitum (Mycobacterium fortuitum)

Member: UDP-N-acetylglucosamine 1-carboxyvinyltransferase, gene murA, UniProt O32858, EC 2.5.1.7
  phosphoenolpyruvate + UDP-N-acetyl-alpha-D-glucosamine = UDP-N-acetyl-3-O-(1-carboxyvinyl)-alpha-D-glucosamine + phosphate [RHEA:18681]
  Location: Cytoplasm
  Function: Cell wall formation. Adds enolpyruvyl to UDP-N-acetylglucosamine (By similarity).

Pathway: peptidoglycan biosynthesis (cell wall biogenesis) in Mycolicibacterium fortuitum (Mycobacterium fortuitum).
